Network: Mutation-caused aberrant TUBA4A to retrograde axonal transport
KEGG network element N01159, Homo sapiens
Type: Variant

Definition:
(DCTN+DNAH+DNAI+DNALI1+DNAL) // TUBA4A*

Steps:
1. (DCTN+DNAH+DNAI+DNALI1+DNAL) ((DCTN1+DCTN2+DCTN3+DCTN4+DCTN5+DCTN6+(ACTR1A, ACTR1B)+ACTR10)+(DNAH1, DNAH2, DNAH3, DNAH5, DNAH6, DNAH7, DNAH8, DNAH9, DNAH10, DNAH11, DNAH12, DNAH17)+(DNAI1, DNAI2)+DNALI1+(DNAL1, DNAL4)) has lost its interaction with TUBA4A*.

Variants:
- 7277v1 (TUBA4A*)  TUBA4A mutation

Genes:
- DCTN1; dynactin subunit 1 (GeneID 1639)
- DCTN2; dynactin subunit 2 (GeneID 10540)
- DCTN3; dynactin subunit 3 (GeneID 11258)
- DCTN4; dynactin subunit 4 (GeneID 51164)
- DCTN5; dynactin subunit 5 (GeneID 84516)
- DCTN6; dynactin subunit 6 (GeneID 10671)
- ACTR1A; actin related protein 1A (GeneID 10121)
- ACTR1B; actin related protein 1B (GeneID 10120)
- ACTR10; actin related protein 10 (GeneID 55860)
- DNAH1; dynein axonemal heavy chain 1 (GeneID 25981)
- DNAH2; dynein axonemal heavy chain 2 (GeneID 146754)
- DNAH3; dynein axonemal heavy chain 3 (GeneID 55567)
- DNAH5; dynein axonemal heavy chain 5 (GeneID 1767)
- DNAH6; dynein axonemal heavy chain 6 (GeneID 1768)
- DNAH7; dynein axonemal heavy chain 7 (GeneID 56171)
- DNAH8; dynein axonemal heavy chain 8 (GeneID 1769)
- DNAH9; dynein axonemal heavy chain 9 (GeneID 1770)
- DNAH10; dynein axonemal heavy chain 10 (GeneID 196385)
- DNAH11; dynein axonemal heavy chain 11 (GeneID 8701)
- DNAH12; dynein axonemal heavy chain 12 (GeneID 201625)
- DNAH17; dynein axonemal heavy chain 17 (GeneID 8632)
- DNAI1; dynein axonemal intermediate chain 1 (GeneID 27019)
- DNAI2; dynein axonemal intermediate chain 2 (GeneID 64446)
- DNALI1; dynein axonemal light intermediate chain 1 (GeneID 7802)
- DNAL1; dynein axonemal light chain 1 (GeneID 83544)
- DNAL4; dynein axonemal light chain 4 (GeneID 10126)
- TUBA4A; tubulin alpha 4a (GeneID 7277)

Network maps:
- Amyotrophic lateral sclerosis (nt06464)
- Pathways of neurodegeneration (nt06466)

Pathways:
- Amyotrophic lateral sclerosis (hsa05014)

Diseases:
- Amyotrophic lateral sclerosis (ALS) (H00058)

References:
- Brown RH and Al-Chalabi A. Amyotrophic Lateral Sclerosis. N Engl J Med 377:162-172 (2017) doi:10.1056/NEJMra1603471
- Pensato V et al. TUBA4A gene analysis in sporadic amyotrophic lateral sclerosis: identification of novel mutations. J Neurol 262:1376-8 (2015) doi:10.1007/s00415-015-7739-y
